Ywhah, tyrosine 3-monooxygenase/tryptophan 5-monooxygenase activation protein, eta polypeptide (Mus musculus)

Lipid-related gene in the LIPID MAPS Proteome Database (LMP005370). Gene ID 22629. UniProt P68510.

Synonyms: -
Alternate names: 14-3-3 protein eta; 14-3-3 eta
Map Location: 5 B1 5
Function: Adapter protein implicated in the regulation of a large spectrum of both general and specialized signaling pathways. Binds to a large number of partners, usually by recognition of a phosphoserine or phosphothreonine motif. Binding generally results in the modulation of the activity of the binding partner. Negatively regulates the kinase activity of PDPK1 (By similarity). {ECO:0000250}.
Ptm: Phosphorylated on Ser-59 by protein kinase C delta type catalytic subunit in a sphingosine-dependent fashion. {ECO:0000269 PubMed:9705322}.
Similarity: Belongs to the 14-3-3 family. {ECO:0000305}.
Subcellular Location: Cytoplasm.
Subunit: Homodimer (By similarity). Interacts with many nuclear hormone receptors and cofactors including AR, ESR1, ESR2, MC2R, NR3C1, NRIP1, PPARBP and THRA. Interacts with ABL1 (phosphorylated form); the interaction retains it in the cytoplasm. Weakly interacts with CDKN1B (By similarity). Interacts with ARHGEF28 and CDK16. Interacts with KCNK18 in a phosphorylation-dependent manner. Interacts with SAMSN1. Interacts with the 'Ser-241' phosphorylated form of PDPK1 (By similarity). {ECO:0000250}.
KEGG pathways: Epstein-Barr virus infection; Hippo signaling pathway; PI3K-Akt signaling pathway; Viral carcinogenesis
GO function: actin binding (IDA); glucocorticoid receptor binding (ISS); ion channel binding (IPI); protein domain specific binding (IDA); sodium channel regulator activity (ISS)
GO process: cytoskeleton organization (NAS); glucocorticoid catabolic process (ISS); glucocorticoid receptor signaling pathway (ISS); intracellular protein transport (IDA); membrane depolarization during action potential (ISS); negative regulation of apoptotic process (NAS); negative regulation of dendrite morphogenesis (IDA); positive regulation of transcription, DNA-templated (ISS); regulation of mitosis (NAS); regulation of sodium ion transmembrane transporter activity (ISS); regulation of sodium ion transport (ISS); substantia nigra development (IEA)
GO component: cytoplasm (IDA); cytoplasmic vesicle membrane (TAS); cytosol (TAS); extracellular vesicular exosome (IEA); intercalated disc (IC); plasma membrane (IEA)
Domains: 14-3-3 protein; 14-3-3 protein, conserved site; 14-3-3_domain